3,6-anhydro-L-galactonate cycloisomerase
KEGG ortholog K20549
Symbol: aci
EC: 5.5.1.25

Reactions catalysed:
- 3,6-Anhydro-L-galactonate <=> 2-Dehydro-3-deoxy-L-galactonate (R10900)

Pathways:
- Pentose and glucuronate interconversions (map00040)
- Microbial metabolism in diverse environments (map01120)

Functional classification:
- KEGG Orthology (KO) > Not Included in Pathway or Brite > Unclassified: metabolism > Enzymes with EC numbers
- Enzymes > 5. Isomerases > 5.5  Intramolecular lyases > 5.5.1  Intramolecular lyases (only sub-subclass identified to date) > 5.5.1.25  3,6-anhydro-L-galactonate cycloisomerase

Cross-references:
- COG: COG4948

References:
- Yun EJ et al. The novel catabolic pathway of 3,6-anhydro-L-galactose, the main component of red macroalgae, in a marine bacterium. Environ Microbiol 17:1677-88 (2015) doi:10.1111/1462-2920.12607
